MNXR164915: reaction in the MetaNetX namespace

Reaction: a 1-lysophosphatidylcholine (MNXM1108089) + an N-palmitoyl-phosphatidylethanolamine (MNXM743954) = a 1-hexadecanoyl-2-acyl-sn-glycero-3-phosphocholine (MNXM727588) + a phosphatidylethanolamine (MNXM734020)
Not balanced or not checked.
Compounds:
- a 1-lysophosphatidylcholine (MNXM1108089; metacycM:2-Acylglycero-Phosphocholines), C9H19NO7P*, charge 0, SMILES [*]C(=O)O[C@H](CO)COP(=O)([O-])OCC[N+](C)(C)C
- an N-palmitoyl-phosphatidylethanolamine (MNXM743954; metacycM:N-Palmitoyl-PE), C23H41NO9P*2, charge -1, SMILES [*]C(=O)OC[C@H](COP(=O)([O-])OCCNC(=O)CCCCCCCCCCCCCCC)OC([*])=O
- a 1-hexadecanoyl-2-acyl-sn-glycero-3-phosphocholine (MNXM727588; chebi:77369), C25H49NO8P*, charge 0, SMILES [*]C(=O)O[C@H](COC(=O)CCCCCCCCCCCCCCC)COP(=O)([O-])OCC[N+](C)(C)C
- a phosphatidylethanolamine (MNXM734020; metacycM:L-1-PHOSPHATIDYL-ETHANOLAMINE), C7H12NO8P*2, charge 0, SMILES [*]C(=O)OC[C@H](COP(=O)([O-])OCC[NH3+])OC([*])=O
EC numbers: 2.3.1.M82

The same reaction in each source database:
- MetaCyc RXN-20568: a 1-palmitoyl-2-acyl-sn-glycero-3-phosphocholine + a phosphatidylethanolamine => an N-palmitoyl-phosphatidylethanolamine + a 1-lysophosphatidylcholine + H+
